Signaling by Amylin mediated by IAPP ligand activating CALCR-RAMP1 (AMYR1) receptor complex (Human)
GO-CAM causal activity model. Organism: Homo sapiens.
Gene products: ADCY6, CALCR, CALCRL, GNAS, IAPP, RAMP1

Activities in causal order:
1. hormone activity, enabled by IAPP [sequence similarity: GO_REF:0000024]
   input: CALCR [PMID 35324283]
   occurs in: extracellular region [PMID 17374526]
   part of: amylin receptor 1 signaling pathway [PMID 35324283]
   directly positively regulates (+) step 3 (CALCR amylin receptor activity) [direct assay: PMID 32296767]

2. coreceptor activity, enabled by RAMP1 [direct assay: PMID 35324283]
   input: CALCR [PMID 35324283]
   occurs in: plasma membrane [PMID 9620797]
   part of: amylin receptor 1 signaling pathway (transports or maintains localisation of CALCRL) [PMID 35324283]
   directly positively regulates (+) step 3 (CALCR amylin receptor activity) [direct assay: PMID 17916776]

3. amylin receptor activity, enabled by CALCR [direct assay: PMID 35324283]
   input: GNAS [PMID 35324283]
   occurs in: plasma membrane [PMID 7588285]
   part of: adenylate cyclase-activating G protein-coupled receptor signaling pathway (part of amylin receptor 1 signaling pathway) [PMID 35324283]
   directly positively regulates (+) step 4 (GNAS G protein activity) [direct assay: PMID 37963465]

4. G protein activity, enabled by GNAS [direct assay: PMID 17110384]
   occurs in: cytoplasmic side of plasma membrane [PMID 12135370]
   part of: adenylate cyclase-activating G protein-coupled receptor signaling pathway [PMID 17110384]
   directly positively regulates (+) step 5 (ADCY6 adenylate cyclase activity) [direct assay: PMID 17110384]

5. adenylate cyclase activity, enabled by ADCY6 [direct assay: PMID 17916776, PMID 23842570]
   output: 3',5'-cyclic AMP [PMID 17916776, PMID 23842570]
   part of: adenylate cyclase-activating G protein-coupled receptor signaling pathway [PMID 17110384]